A KEGG ortholog group

Pathways:
- ABC transporters (map02010)

Functional classification:
- KEGG Orthology (KO) > Brite Hierarchies > Protein families: signaling and cellular processes > Transporters
- Transporters > ABC transporters, prokaryotic type > Saccharide, polyol, and lipid transporters > Cellobiose transporter

This ortholog is cellobiose transport system permease protein.
KEGG ortholog K10241
Symbol: cebF

Cross-references:
- COG: COG1175
- TC: 3.A.1.1.23

References:
- Schneider E. ABC transporters catalyzing carbohydrate uptake. Res Microbiol 152:303-10 (2001) doi:10.1016/S0923-2508(01)01201-3
- Schlosser A et al. Characterization of the binding protein-dependent cellobiose and cellotriose transport system of the cellulose degrader Streptomyces reticuli. Appl Environ Microbiol 65:2636-43 (1999) doi:10.1128/AEM.65.6.2636-2643.1999
